Reaction: Reduced acceptor + 2 O2 + alpha-N-dichloroacetyl-p-aminophenylserinol = chloramphenicol + Acceptor + 2 H2O
Not balanced or not checked.
Compounds:
- Reduced acceptor (MNXM1102419; keggC:C00030)
- O2 (MNXM735438; chebi:15379), O2, charge 0, SMILES O=O
- alpha-N-dichloroacetyl-p-aminophenylserinol (MNXM748361; chebi:47325), C11H14Cl2N2O3, charge 0, SMILES NC1=CC=C([C@@H](O)[C@@H](CO)NC(=O)C(Cl)Cl)C=C1
- chloramphenicol (MNXM736341; chebi:17698), C11H12Cl2N2O5, charge 0, SMILES O=C(N[C@H](CO)[C@H](O)C1=CC=C([N+](=O)[O-])C=C1)C(Cl)Cl
- Acceptor (MNXM8975; keggC:C00028)
- H2O (WATER; mnx:WATER), H2O, charge 0, SMILES [H]O[H]

The same reaction in each source database:
- KEGG: alpha-N-Dichloroacetyl-p-aminophenylserinol + Reduced acceptor + 2 Oxygen <=> Chloramphenicol + Acceptor + 2 H2O

Names: alpha-N-dichloroacetyl-p-aminophenylserinol,acceptor:oxygen oxidoreductase (N-hydroxylating); alpha-N-dichloroacetyl-p-aminophenylserinol N-oxygenase
EC numbers: 1.14.99.67 (alpha-N-dichloroacetyl-p-aminophenylserinol N-oxygenase)
Source identifiers: KEGG R12674
MetaNetX MNXR192762
